Organisms with evidence: Acidithiobacillus ferrooxidans, Homo sapiens, Chlorobaculum tepidum, Pseudanabaena limnetica, Pseudomonas putida KT2440, Rhodobacter capsulatus, Ancylobacter novellus
Source: MetaCyc
The source copy stores no step order; order and directions below are inferred from shared metabolites.

Steps:
1. a polysulfide + glutathione disulfide => a polysulfide + S-sulfanylglutathione + glutathione (spontaneous)
   follows step 8
2. S-sulfanylglutathione + oxygen => S-sulfinatoglutathione + H+ (EC 1.13.11.18)
   enzyme: S-sulfanylglutathione dioxygenase, gene not recorded (protein glutathione-dependent sulfur dioxygenase subunit)
   enzyme: S-sulfanylglutathione dioxygenase [Acidithiobacillus ferrooxidans], encoded by sdo (B7J413)
   follows step 6, 4
3. S-sulfinatoglutathione + H2O => glutathione + sulfite + H+ (spontaneous)
   enzyme: Persulfide dioxygenase ETHE1, mitochondrial [Homo sapiens], encoded by ETHE1 (O95571); located in mitochondrial lumen, mitochondrion, cytoplasm, nuclear lumen, nucleus
4. glutathione + intracellular S0 => S-sulfanylglutathione (EC 1.13.11.18; spontaneous)
   follows step 5, 1
5. S-sulfanylglutathione + 4 Fe3+ + 3 H2O => 6 H+ + sulfite + glutathione + 4 Fe2+
   enzyme: sulfur:ferric ion oxidoreductase, gene not recorded (protein sulfur:ferric ion oxidoreductase subunit); inhibited by Cu2+ (competitive), Pb2+, Zn2+, Co2+, Ni2+
   follows step 6, 1
6. S0 + glutathione => S-sulfanylglutathione (EC 1.13.11.18; spontaneous)
   follows step 3, 1
7. 2 S-sulfanylglutathione + a reduced unknown electron carrier <=> bisorganyltrisulfane + hydrogen sulfide + an oxidized unknown electron carrier (spontaneous)
   follows step 1, 4
8. hydrogen sulfide + an electron-transfer quinone => a polysulfide + an electron-transfer quinol (EC 1.8.5.4)
   enzyme: sulfide:quinone reductase [Chlorobaculum tepidum], encoded by CT0117 (Q8KG51)
   enzyme: sulfide-quinone oxidoreductase [Pseudanabaena limnetica], encoded by sqr (Q9KI51); inhibited by aurachin C, 2-n-nonyl-4-hydroxyquinoline-N-oxide
   enzyme: sulfide:quinone reductase [Chlorobaculum tepidum], encoded by CT1087 (Q8KDG3); located in inner membrane (sensu Gram-negative Bacteria)
   enzyme: sulfide:quinone oxidoreductase [Acidithiobacillus ferrooxidans], encoded by sqr (Q4W5U9); cofactors: FAD; located in inner membrane (sensu Gram-negative Bacteria)
   enzyme: sulfide:quinone oxidoreductase [Pseudomonas putida], encoded by sqr (Q88RS6); activated by FAD; located in periplasm (sensu Gram-negative Bacteria)
   enzyme: sulfide-quinone oxidoreductase [Rhodobacter capsulatus], encoded by sqr (Q52722); located in periplasm (sensu Gram-negative Bacteria)
9. sulfite + 2 Fe3+ + H2O <=> 2 H+ + sulfate + 2 Fe2+
   enzyme: sulfite:ferric ion oxidoreductase, gene not recorded (protein sulfite:ferric ion oxidoreductase α subunit + sulfite:ferric ion oxidoreductase β subunit); inhibited by 2,2'-dipyridyl, tiron, Fe2+
   follows step 5, 3
10. sulfite + 2 oxidized c-type cytochrome + H2O => sulfate + 2 reduced c-type cytochrome + 2 H+ (EC 1.8.2.1)
   enzyme: sulfite dehydrogenase, gene not recorded
   enzyme: sulfite dehydrogenase, gene not recorded (protein sulfite dehydrogenase α subunit + sulfite dehydrogenase β subunit + sulfite dehydrogenase γ subunit); inhibited by Hg2+, arsenite, iodoacetate, N-ethylmaleimide
   enzyme: sulfite dehydrogenase, gene not recorded; cofactors: heme b, heme c, Mo2+; inhibited by phosphate (noncompetitive), sulfate (noncompetitive), chloride (noncompetitive)
   enzyme: sulfite dehydrogenase [Starkeya novella], encoded by sorA (Q9LA16) + sorB (Q9LA15); cofactors: heme b, heme d, Mo2+; inhibited by sulfate (noncompetitive)
   follows step 5, 3

Genes (7): sdo, ETHE1, CT0117, sqr, CT1087, sorA, sorB

Pathway name: superpathway of sulfide oxidation (Acidithiobacillus ferrooxidans)

Identifier: PWY-5294
Pathway class: Sulfide Oxidation
Sub-pathways: sulfur oxidation II (Fe+3-dependent); sulfide oxidation III (to sulfite); sulfur oxidation I (aerobic)
Expected taxonomic range: Pseudomonadota
